One subsystem of Published model iSS724, a genome-scale metabolic model of an organism that the file does not name: 1 reaction.
The model file names no subsystems; reactions are grouped by the subsystem or pathway that their identifiers have in BiGG, VMH, KEGG or MetaCyc, so a group may be only a fragment of its pathway.

reaction | equation | compartment | EC | gene rule | PMID
5,10-methylenetetrahydrofolate reductase (FADH2) | MTHF + NADP <=> H + METTHF + NADPH | cytoplasm | 1.7.99.5 | - | -

Subsystem: Vitamins and Cofactor Biosynthesis